Reactions and enzymes of one metabolic pathway
1. dimethylallyl diphosphate + isopentenyl diphosphate = diphosphate + neryl diphosphate
   enzyme: nerylneryl diphosphate synthase (EC 2.5.1.142); dimethylallylcistransferase (EC 2.5.1.28); (2Z,6Z)-farnesyl diphosphate synthase (EC 2.5.1.92)
   note: the first step of two-step reaction (see R09633, R01659+R12638)   the first step of three-step reaction (see R11940, R01659+R12638+R12639); natural substrates
   ids: KEGG R01659; MetaCyc DIMETHYLALLYLCISTRANSFERASE-RXN; BRENDA BR47541
2. neryl diphosphate + H2O = nerol + diphosphate
   enzyme: neryl diphosphate diphosphatase (EC 3.1.7.13); monoterpenyl-diphosphatase (EC 3.1.7.3)
   note: natural substrates
   ids: MetaCyc RXN-21729; BRENDA BR53195
Gene names in square brackets are Swiss-Prot proteins with that EC number.

Pathway: nerol biosynthesis (MetaCyc pathway; reactions matched in BKMS-react)